Cysteine and methionine metabolism in Leuconostoc mesenteroides subsp. mesenteroides ATCC 8293
Subsystem of Koduru2022 - Leuconostoc mesenteroides subsp. mesenteroides ATCC 8293 (BioModels MODEL2311240001), a genome-scale metabolic model of Leuconostoc mesenteroides subsp. mesenteroides ATCC 8293. It holds 28 reactions and 18 genes.

- L-Methionine S-oxide + Reduced thioredoxin <-> H2O + L-Methionine + Oxidized thioredoxin in the cytoplasm. peptide-methionine (S)-S-oxide reductase (EC 1.8.4.11), encoded by msrA.
- 5-Methyltetrahydromethanopterin + L-Homocysteine <-> L-Methionine + 5,6,7,8-Tetrahydromethanopterin in the cytoplasm. 5-methyltetrahydropteroyltriglutamate-homocysteine S-methyltransferase (EC 2.1.1.14), encoded by LEUM_RS08770 or metE.
- O-Acetyl-L-homoserine + Methanethiol <-> Acetate + H+ + L-Methionine in the cytoplasm. O-acetylhomoserine/O-acetylserine sulfhydrylase (EC 4.2.99.10), encoded by LEUM_RS08765.
- O-Acetyl-L-homoserine + Hydrogen sulfide <-> Acetate + H+ + L-Homocysteine in the cytoplasm. O-acetyl-L-homoserine:hydrogen sulfide S-(3-amino-3-carboxypropyl)transferase (EC 4.2.99.10), encoded by LEUM_RS08765.
- O-Acetyl-L-serine + Reduced thioredoxin + Thiosulfate <-> Acetate + L-Cysteine + H+ + Sulfite + Oxidized thioredoxin in the cytoplasm. O3-acetyl-L-serine:thiosulfate 2-amino-2-carboxyethyltransferase (reducing, L-cysteine-forming) O3-acetyl-L-serine acetate-lyase (thiosulfate-reducing, L-cysteine-forming) (EC 2.5.1.49), encoded by LEUM_RS08765.
- O-Acetyl-L-homoserine + L-Cysteine -> Acetate + L-Cystathionine + H+ in the cytoplasm. O-Acetyl-L-homoserine succinate-lyase (adding cysteine) (EC 4.2.99.9), encoded by LEUM_RS08790 or LEUM_RS06040.
- L-Homocysteine + L-Serine <-> L-Cystathionine + H2O in the cytoplasm. cystathionine beta-synthase (EC 4.2.1.22), encoded by LEUM_RS06285.
- L-Cystathionine + H2O -> 2-Oxobutanoate + L-Cysteine + Ammonium in the cytoplasm. L-cystathionine cysteine-lyase (EC 4.4.1.1), encoded by LEUM_RS06290.
- L-Cysteine + O-Succinyl-L-homoserine -> L-Cystathionine + H+ + Succinate in the cytoplasm. O-Succinyl-L-homoserine succinate-lyase (adding cysteine) (EC 4.2.99.9), encoded by LEUM_RS08790 or LEUM_RS06040.
- L-Cystathionine + H2O -> L-Homocysteine + Ammonium + Pyruvate in the cytoplasm. cystathionine b-lyase (EC 4.4.1.8), encoded by LEUM_RS08785.
- 5-Methyltetrahydrofolate + L-Homocysteine -> L-Methionine + 5,6,7,8-Tetrahydrofolate in the cytoplasm. methionine synthase (EC 2.1.1.13), encoded by LEUM_RS08770 or metE. Closed in the default model.
- ATP + H2O + L-Methionine -> S-Adenosyl-L-methionine + Phosphate + Diphosphate in the cytoplasm. methionine adenosyltransferase (EC 2.5.1.6), encoded by metK.
- S-Adenosyl-L-methionine + L-Homocysteine -> S-Adenosyl-L-homocysteine + H+ + L-Methionine in the cytoplasm. homocysteine S-methyltransferase (EC 2.1.1.10), encoded by rsmH.
- S-Adenosyl-L-homocysteine + H2O -> Adenine + S-Ribosyl-L-homocysteine in the cytoplasm. S-adenosylhomocysteine nucleosidase (EC 3.2.2.9), encoded by LEUM_RS03445.
- S-Ribosyl-L-homocysteine -> 4,5-dihydroxy-2,3-pentanedione + L-Homocysteine in the cytoplasm. S-(5-deoxy-D-ribos-5-yl)-L-homocysteine homocysteine-lyase [(4S)-4,5-dihydroxypentan-2,3-dione-forming] (EC 4.4.1.21), encoded by LEUM_RS08775.
- H2O + L-Methionine -> 2-Oxobutanoate + Methanethiol + Ammonium in the cytoplasm. methionine g-lyase (EC 4.4.1.11), encoded by LEUM_RS06290.
- L-Cysteine + H2O -> Hydrogen sulfide + Ammonium + Pyruvate in the cytoplasm. L-Cysteine hydrogen-sulfide-lyase (deaminating; pyruvate-forming) (EC 4.4.1.1), encoded by LEUM_RS06290.
- O-Acetyl-L-serine + Hydrogen sulfide -> Acetate + L-Cysteine + H+ in the cytoplasm. O3-acetyl-L-serine:hydrogen-sulfide 2-amino-2-carboxyethyltransferase O3-acetyl-L-serine acetate-lyase (adding hydrogen sulfide) (EC 2.5.1.47), encoded by LEUM_RS06285.
- 2-Oxoglutarate + L-Cysteine + H+ <-> L-Glutamate + Mercaptopyruvate in the cytoplasm. aspartate transaminase (EC 2.6.1.3), encoded by LEUM_RS06745.
- Hydrogen sulfide + L-Serine <-> L-Cysteine + H2O in the cytoplasm. L serine hydro lyase adding hydrogen sulfide L cysteine forming (EC 4.2.1.22), encoded by LEUM_RS06285.
- Hydrogen sulfide + O-Succinyl-L-homoserine -> H+ + L-Homocysteine + Succinate in the cytoplasm. O4-succinyl-L-homoserine:hydrogen sulfide S-(3-amino-3-carboxypropyl)transferase O-succinyl-L-homoserine succinate-lyase (adding hydrogen sulfide) (EC 2.5.1.48), encoded by LEUM_RS08790 or LEUM_RS06040.
- Acetyl-CoA + L-Serine -> O-Acetyl-L-serine + CoA in the cytoplasm. serine-O-acetyltransferase (EC 2.3.1.30), encoded by cysE or epsC.
- L-Homoserine + Succinyl-CoA -> CoA + O-Succinyl-L-homoserine in the cytoplasm. homoserine O-succinyltransferase (EC 2.3.1.46), encoded by LEUM_RS08795.
- H2O + O-Succinyl-L-homoserine -> 2-Oxobutanoate + H+ + Ammonium + Succinate in the cytoplasm. O-Succinyl-L-homoserine succinate-lyase (deaminating 2-oxobutanoate-forming) (EC 2.5.1.48), encoded by LEUM_RS08790 or LEUM_RS06040.
- Acetyl-CoA + L-Homoserine -> O-Acetyl-L-homoserine + CoA in the cytoplasm. homoserine O-succinyltransferase (EC 2.3.1.31), encoded by LEUM_RS08795.
- O-Acetyl-L-homoserine + Reduced thioredoxin + Thiosulfate -> Acetate + H+ + L-Homocysteine + Sulfite + Oxidized thioredoxin in the cytoplasm. O-acetyl-L-homoserine acetate-lyase (L-homocysteine forming) (EC 2.5.1.48), encoded by LEUM_RS08790 or LEUM_RS06040.
- 5-Methylthioadenosine + H2O -> 5-Methylthio-D-ribose + Adenine in the cytoplasm. Methylthioadenosine methylthioribohydrolase (EC 3.2.2.16), encoded by LEUM_RS03445.
- N Formyl L methionine + H2O -> Formate + L-Methionine in the cytoplasm. formylmethionine deformylase (EC 3.5.1.31), encoded by def.